Oxidative synthesis pathway of HSYA; (B) The possible biosynthetic pathway of HSYA in phytosomal
Hydroxysafflor Yellow A: A Systematical Review on Botanical Resources, Physicochemical Properties, Drug Delivery System, Pharmacokinetics, and Pharmacological Effects. Feng Zhao, et al. Front Pharmacol. 2020;11:579332. PMC7849182, F2

(A) Oxidative synthesis pathway of HSYA; (B) The possible biosynthetic pathway of HSYA in phytosomal.
